Organism: Saccharopolyspora erythraea NRRL 2338
Source: RegPrecise 3
Regulator type: Transcription factor
Size: 2 genes in 2 operons
Method: comparative genomics reconstruction; positions are relative to the first gene's start codon

Regulated operons:
- PF00701. Site: AGTGGCCCTT-(14)-ATTGGCCCTT-(3)-CGATGCCACT at -107 (score 12.9). Genes: PF00701 (SACE_1253): Dihydrodipicolinate synthase (EC 4.2.1.52).
- pdxO. Site: TGTGGCATTT-(14)-ATTGGCACTT-(3)-TAATGCCACT at -156 (score 13.3). Genes: pdxO (SACE_6132): Pyridoxamine 5'-phosphate oxidase-related, FMN-binding.

Regulon: PdxR2 regulon
Biological process: Pyridoxine biosynthesis
Effector: Pyridoxal-5-phosphate
Regulator family: GntR/MocR
Regulator locus tag: SACE_6131
Regulog: PdxR2 - Frankineae/Propionibacterineae/Pseudonocardiaceae
